perfluorooctanoic acid
Platichthys flesus, Comparative Toxicogenomics Database, MeSH C023036

Perfluorooctanoic acid results in increased expression of mRNA:
- ALDOB.L, AP3S1, ARPC4, ATAD1, ATP5F1A, ATP6V0C, B2M, BHMT, BLVRA, C1R, C5, CACYBP, CAPZB, CBR1, CCT8, CHCHD2, CHPT1, CLEC10A, COA8, COG4, COMTD1, COX4I2, COX5A, CP, CPSF1, CTH, CTRB, CTSA, CYCS, CYP2K6, DNAJC1, DPH5, DPP3, EEF1B2, EIF3B, EIF3H, F2, FTCD, FTH1, GAPDH, GATA6, GCH1, GLRX, GPBP1L1, GPX3, GRHPR, GSTA1, GSTT2, GYS1, H3C13, HADH, HADHB, HAMP, HDAC1, HIGD1A, HLA-DRB5, HNMT, HNRNPAB, HS90B, HSD3B7, HSP7C, HSPBP1, IQGAP2, ISOC2, ITIH3, LMBRD2, LRG1, LSM12, MIOX, MKNK2, MRPL13, MRPL32, MRPL4, MTDH, NARS1, NCF2, NHP2, NPM1, OST4, OTUB1, PABPC1, PDIA4, PITPNB, PLIN2, PLP2, PPIL1, PPP4C, PPP6R2, PRMT1, PROC, PRPSAP1, PSMA1, PSMB1, PSMB3, PSMC5, PSMD12, PSMD2, PYCR3, RAB6A, RBP2, RPL17, RPL18, RPS10, RPS12, RPS16, RPS18, RPS21, RPS27, RPS3A, RPS5, RRAGA, RRAGC, SEC22BB, SELENBP1, SELENOF, SEPHS2, SNU13, SOD1, SRSF11, SSR3, STEAP4, STIP1, TGOLN2, TMED10, TMED7, TSPAN8, TYMP, UBC, UBE2IA, UBL4A, XBP1 (PMID 18804290)

Perfluorooctanoic acid results in decreased expression of mRNA:
- ACAT1, ACP1, ACP7, ACTB, AHSG, AMBP, APOA1, APOC1, APOC2, ATP6V0E1, BRD3, C8G, CATS, CBS, CCL21, CCNH, CD59, CFI, CHCHD3, CHCHD7, CHMP1B, CLDN15, CLEC4F, COX5B, CSTB, CTSV, CUTC, CYP1A, CYTB, DARMIN.L, DYNLRB1, EEF1G, EMC4, F7, FABP6, FCER1G, FGA, FXYD3, GCHFR, GCSH, GEMIN2, GPX4, GTF2A2, HBA1, HBZ, HPRT1, IGLL1, KRTCAP2, LAMTOR2, MGST1, MRPS6, MSMB, MYL12A, NAGA, NME7, NPTX1, PARP14, PNP, PPA2, PRF1, PRKAB1, PSMA4, PSMA7, PSMB9, PTS, RB1CC1, REEP5, RPL27, RPL6, SAT1, SHMT1, SNRNP27, SPCS1, SRSF3, TCN1, TCN2, TIMM21, TRAPPC1, TRIM16, TSPO, TTR, UBE2Q2, UBE2R2, UBE2V2, UPP2, ZNF234 (PMID 18804290)

Perfluorooctanoic acid affects the expression of mRNA:
- ACAA2, AGXT, APOD, C3, CFB, CXCL8, FGB, MR1, PES1, PPP1CA, PTGDS (PMID 18804290)
